Dactinomycin
Sus scrofa, Comparative Toxicogenomics Database, MeSH D003609

Interactions in context:
- Dactinomycin inhibits the reaction [Oxygen deficiency results in increased expression of CAPN1 mRNA] (PMID 9728040)
- Dactinomycin inhibits the reaction [Mercuric Chloride results in increased expression of FOS mRNA] (PMID 9463523)
- Dactinomycin inhibits the reaction [Cadmium Chloride results in increased expression of HSPA5 protein] (PMID 16759985)
- Dactinomycin inhibits the reaction [Cadmium results in increased expression of HSPA5 protein] (PMID 16759985)
